A KEGG organism pathway
Organism: Homo sapiens (human) (Eukaryotes > Animals > Mammals > Primates)

Interactions and regulation:
  IGSF5 group (IGSF5, F11R, JAM2, JAM3) binds TJP1.
  ADAM17 activates HBEGF.
  HBEGF activates EGFR.
  CXCL8 activates CXCR1/CXCR2.
  CXCR1/CXCR2 acts indirectly on ADAM10.
  ADAM10 activates HBEGF.
  CSK inhibits LYN/SRC.
  PAK1 activates MAP3K14.
  PAK1 acts indirectly on MAP2K4 (phosphorylation).
  MAP3K14 activates the complex of CHUK + IKBKG + IKBKB by phosphorylation.
  MAP2K4 activates MAPK8/MAPK9/MAPK10 by phosphorylation.
  MAPK8/MAPK9/MAPK10 activates JUN.
  JUN induces expression of CXCL8 and CXCL1/CXCL2/CXCL3.
  CHUK phosphorylates NFKBIA.
  NFKBIA dissociates from NFKB1/RELA.
  NFKB1/RELA induces expression of CCL5, CXCL1/CXCL2/CXCL3 and CXCL8.
  IKBKB phosphorylates NFKBIA.
  MAPK14 group (MAPK14, MAPK11, MAPK13, MAPK12) induces expression of CXCL8 and CXCL1/CXCL2/CXCL3.
  PTPRZ1 acts indirectly on GIT1 (phosphorylation).
  NOD1 acts indirectly on NFKB1/RELA.
  ATP6V1FP2 group (ATP6V1FP2, TCIRG1, ATP6V1G3, ATP6V0E2, ATP6V0A2, ATP6V0D2, ATP6V1C2, ATP6V0A4, ATP6V1D, ATP6V1H, ATP6V1A, ATP6V1B1, ATP6V1B2, ATP6V0C, ATP6V1C1, ATP6V1E1, ATP6V0B, ATP6V1G2, ATP6V0A1, ATP6AP1, ATP6V0E1, ATP6V1E2, ATP6V0D1, ATP6V1F, ATP6V1G1) is linked to H+ (relation type not given).

Genes:
  ATP6V1FP2 (101927180): V-type proton ATPase subunit F-like [K02151]
  ADAM10 (102): ADAM metallopeptidase domain 10 [K06704; EC 3.4.24.81]
  TCIRG1 (10312): T cell immune regulator 1, ATPase H+ transporting V0 subunit a3 [K02154]
  NOD1 (10392): nucleotide binding oligomerization domain containing 1 [K08727]
  CHUK (1147): component of inhibitor of nuclear factor kappa B kinase complex [K04467; EC 2.7.11.10]
  ATP6V1G3 (127124): ATPase H+ transporting V1 subunit G3 [K02152]
  MAPK14 (1432): mitogen-activated protein kinase 14 [K04441; EC 2.7.11.24]
  CSK (1445): C-terminal Src kinase [K05728; EC 2.7.10.4]
  IGSF5 (150084): immunoglobulin superfamily member 5 [K06786]
  ATP6V0E2 (155066): ATPase H+ transporting V0 subunit e2 [K02153]
  HBEGF (1839): heparin binding EGF like growth factor [K08523]
  EGFR (1956): epidermal growth factor receptor [K04361; EC 2.7.10.1]
  ATP6V0A2 (23545): ATPase H+ transporting V0 subunit a2 [K02154]
  ATP6V0D2 (245972): ATPase H+ transporting V0 subunit d2 [K02146]
  ATP6V1C2 (245973): ATPase H+ transporting V1 subunit C2 [K02148]
  GIT1 (28964): GIT ArfGAP 1 [K05737]
  CXCL1 (2919): C-X-C motif chemokine ligand 1 [K05505]
  CXCL2 (2920): C-X-C motif chemokine ligand 2 [K05505]
  CXCL3 (2921): C-X-C motif chemokine ligand 3 [K05505]
  IKBKB (3551): inhibitor of nuclear factor kappa B kinase subunit beta [K07209; EC 2.7.11.10]
  CXCL8 (3576): C-X-C motif chemokine ligand 8 [K10030]
  CXCR1 (3577): C-X-C motif chemokine receptor 1 [K04175]
  CXCR2 (3579): C-X-C motif chemokine receptor 2 [K05050]
  JUN (3725): Jun proto-oncogene, AP-1 transcription factor subunit [K04448]
  LYN (4067): LYN proto-oncogene, Src family tyrosine kinase [K05854; EC 2.7.10.2]
  MET (4233): MET proto-oncogene, receptor tyrosine kinase [K05099; EC 2.7.10.1]
  NFKB1 (4790): nuclear factor kappa B subunit 1 [K02580]
  NFKBIA (4792): NFKB inhibitor alpha [K04734]
  PAK1 (5058): p21 (RAC1) activated kinase 1 [K04409; EC 2.7.11.1]
  ATP6V0A4 (50617): ATPase H+ transporting V0 subunit a4 [K02154]
  F11R (50848): F11 receptor [K06089]
  ATP6V1D (51382): ATPase H+ transporting V1 subunit D [K02149]
  ATP6V1H (51606): ATPase H+ transporting V1 subunit H [K02144]
  ATP6V1A (523): ATPase H+ transporting V1 subunit A [K02145; EC 7.1.2.2]
  ATP6V1B1 (525): ATPase H+ transporting V1 subunit B1 [K02147]
  ATP6V1B2 (526): ATPase H+ transporting V1 subunit B2 [K02147]
  ATP6V0C (527): ATPase H+ transporting V0 subunit c [K02155]
  ATP6V1C1 (528): ATPase H+ transporting V1 subunit C1 [K02148]
  ATP6V1E1 (529): ATPase H+ transporting V1 subunit E1 [K02150]
  ATP6V0B (533): ATPase H+ transporting V0 subunit b [K03661]
  PLCG1 (5335): phospholipase C gamma 1 [K01116; EC 3.1.4.11]
  PLCG2 (5336): phospholipase C gamma 2 [K05859; EC 3.1.4.11]
  ATP6V1G2 (534): ATPase H+ transporting V1 subunit G2 [K02152]
  ATP6V0A1 (535): ATPase H+ transporting V0 subunit a1 [K02154]
  ATP6AP1 (537): ATPase H+ transporting accessory protein 1 [K03662]
  MAPK8 (5599): mitogen-activated protein kinase 8 [K04440; EC 2.7.11.24]
  MAPK11 (5600): mitogen-activated protein kinase 11 [K04441; EC 2.7.11.24]
  MAPK9 (5601): mitogen-activated protein kinase 9 [K04440; EC 2.7.11.24]
  MAPK10 (5602): mitogen-activated protein kinase 10 [K04440; EC 2.7.11.24]
  MAPK13 (5603): mitogen-activated protein kinase 13 [K04441; EC 2.7.11.24]
  PTPN11 (5781): protein tyrosine phosphatase non-receptor type 11 [K07293; EC 3.1.3.48]
  PTPRZ1 (5803): protein tyrosine phosphatase receptor type Z1 [K08114; EC 3.1.3.48]
  JAM2 (58494): junctional adhesion molecule 2 [K06735]
  RAC1 (5879): Rac family small GTPase 1 [K04392]
  RELA (5970): RELA proto-oncogene, NF-kB subunit [K04735]
  MAPK12 (6300): mitogen-activated protein kinase 12 [K04441; EC 2.7.11.24]
  CCL5 (6352): C-C motif chemokine ligand 5 [K12499]
  MAP2K4 (6416): mitogen-activated protein kinase kinase 4 [K04430; EC 2.7.12.2]
  SRC (6714): SRC proto-oncogene, non-receptor tyrosine kinase [K05704; EC 2.7.10.2]
  ADAM17 (6868): ADAM metallopeptidase domain 17 [K06059; EC 3.4.24.86]
  TJP1 (7082): tight junction protein 1 [K05701]
  CASP3 (836): caspase 3 [K02187; EC 3.4.22.56]
  JAM3 (83700): junctional adhesion molecule 3 [K06785]
  IKBKG (8517): inhibitor of nuclear factor kappa B kinase regulatory subunit gamma [K07210]
  ATP6V0E1 (8992): ATPase H+ transporting V0 subunit e1 [K02153]
  MAP3K14 (9020): mitogen-activated protein kinase kinase kinase 14 [K04466; EC 2.7.11.25]
  ATP6V1E2 (90423): ATPase H+ transporting V1 subunit E2 [K02150]
  ATP6V0D1 (9114): ATPase H+ transporting V0 subunit d1 [K02146]
  ATP6V1F (9296): ATPase H+ transporting V1 subunit F [K02151]
  ATP6V1G1 (9550): ATPase H+ transporting V1 subunit G1 [K02152]
  CDC42 (998): cell division cycle 42 [K04393]

Compounds on the reference map, across all species:
Ammonia; H+; Urea; Cl-; NH4+; Sialyl Lewis x antigen; Lewis b antigen

The pathway described above: Epithelial cell signaling in Helicobacter pylori infection - Homo sapiens (human)
KEGG pathway hsa05120
Class: Human Diseases > Infectious disease: bacterial

Two major virulence factors of H. pylori are the vacuolating cytotoxin (VacA) and the cag type-IV secretion system (T4SS) and its translocated effector protein, cytotoxin-associated antigen A (CagA). VacA binds to lipid rafts and glycosylphosphatidylinositol-anchored proteins (GPI-APs) of the target cell membrane. After insertion into the plasma membrane, VacA channels are endocytosed and eventually reach late endosomal compartments, increasing their permeability to anions with enhancement of the electrogenic vacuolar ATPase (v-ATPase) proton pump. In the presence of weak bases, osmotically active acidotropic ions will accumulate in the endosomes. This leads to water influx and vesicle swelling, an essential step in vacuole formation. In addition, it is reported that the VacA cleavage product binds to the tyrosine phosphatase receptor zeta (Ptprz) on epithelial cells and the induced signaling leads to the phosphorylation of the G protein-coupled receptor kinase-interactor 1 (Git1) and induces ulcerogenesis in mice. The other virulence factor cag T4SS mediates the translocation of the effector protein CagA, which is subsequently phosphorylated by a Src kinase. Phosphorylated CagA interacts with the protein tyrosine phosphatase SHP-2, thus stimulating its phosphatase activity. Activated SHP-2 is able to induce MAPK signalling through Ras/Raf-dependent and -independent mechanisms. Deregulation of this pathway by CagA may lead to abnormal proliferation and movement of gastric epithelial cells.

Diseases:
  Helicobacter pylori infection (H00320)

Related pathways:
  Oxidative phosphorylation; MAPK signaling pathway; Apoptosis; Tight junction

References:
  Naumann M and Crabtree JE. Helicobacter pylori-induced epithelial cell signalling in gastric carcinogenesis. Trends Microbiol 12:29-36 (2004) doi:10.1016/j.tim.2003.11.005
  Rieder G et al. Interaction of Helicobacter pylori with host cells: function of secreted and translocated molecules. Curr Opin Microbiol 8:67-73 (2005) doi:10.1016/j.mib.2004.12.004
  Montecucco C and Rappuoli R. Living dangerously: how Helicobacter pylori survives in the human stomach. Nat Rev Mol Cell Biol 2:457-66 (2001) doi:10.1038/35073084
  Gerhard M et al. Pathogenesis of Helicobacter pylori infection. Helicobacter 7 Suppl 1:17-23 (2002) doi:10.1046/j.1523-5378.7.s1.3.x
